S-Glutaryldihydrolipoamide-E (cpd16497) in ModelSEED biochemistry

formula C13H21NO4RS2, charge -1, mass 750.0; SMILES *NC(=O)CCCCC(S)CCSC(=O)CCCC(=O)[O-]

Synonyms: [Dihydrolipoyllysine-residue succinyltransferase] S-glutaryldihydrolipoyllysine

KEGG C06157; BiGG S_gtrdhdlp

Formed in:
- Lipoamide + 2-Oxoadipate <=> CO2 + S-Glutaryldihydrolipoamide-E (rxn11955, EC 1.2.4.2)
- Glutaryl-CoA + Dihydrolipoamide <=> CoA + H+ + S-Glutaryldihydrolipoamide-E (rxn11960, EC 2.3.1.61)
- H+ + 2-Oxoadipate + Enzyme N6-(lipoyl)lysine <=> CO2 + S-Glutaryldihydrolipoamide-E (rxn39315)
- Glutaryl-CoA + Enzyme N6-(dihydrolipoyl)lysine <=> CoA + S-Glutaryldihydrolipoamide-E (rxn39347)